MNXR173380: 1-O-trans-Cinnamoyl-beta-D-glucopyranose:alcohol O-cinnamoyltransferase

Reaction: ethanol + 1-O-(trans-cinnamoyl)-beta-D-glucose = beta-D-glucose + Ethyl cinnamate
Mass and charge balanced.
Compounds:
- ethanol (MNXM1108092; chebi:16236), C2H6O, charge 0, SMILES CCO
- 1-O-(trans-cinnamoyl)-beta-D-glucose (MNXM1616; chebi:16279), C15H18O7, charge 0, SMILES O=C(/C=C/C1=CC=CC=C1)O[C@@H]1O[C@H](CO)[C@@H](O)[C@H](O)[C@H]1O
- beta-D-glucose (MNXM1364060; chebi:15903), C6H12O6, charge 0, SMILES OC[C@H]1O[C@@H](O)[C@H](O)[C@@H](O)[C@@H]1O
- Ethyl cinnamate (MNXM727032; chebi:4895), C11H12O2, charge 0, SMILES CCOC(=O)/C=C/C1=CC=CC=C1
EC numbers: 2.3.1.152 (alcohol O-cinnamoyltransferase)

The same reaction in each source database:
- ModelSEED rxn15462 (1-O-trans-Cinnamoyl-beta-D-glucopyranose:alcohol O-cinnamoyltransferase; R04410): Ethanol + trans-Cinnamoyl beta-D-glucoside = beta-D-Glucose + Ethyl cinnamate
